# regulator of G-protein signaling 4
Class: protein
Family: R4 family
Genes: human RGS4; mouse Rgs4; rat Rgs4

Ligands:
1. (4Z)-1-(3-fluorophenyl)-4-(2-oxo-1H-indol-3-ylidene)pyrazolidine-3,5-dione (inhibitor, inhibition; pIC50 5.1; human; PMID 24041654)
2. (5E)-1-(4-fluorophenyl)-5-[(5-methylthiophen-2-yl)methylidene]-2-sulfanylidene-1,3-diazinane-4,6-dione (inhibitor, inhibition; pIC50 4.7; human; PMID 24041654)
3. (5Z)-1-(2-fluorophenyl)-2-sulfanylidene-5-(thiophen-2-ylmethylidene)-1,3-diazinane-4,6-dione (inhibitor, inhibition; pIC50 4.6; human; PMID 24041654)
4. (5Z)-5-[(5-bromothiophen-2-yl)methylidene]-1-methyl-2-sulfanylidene-1,3-diazinane-4,6-dione (inhibitor, inhibition; pIC50 4.8; human; PMID 24041654)
5. 5nd (inhibitor, inhibition; pIC50 4.6; rat; PMID 19463173)
6. CCG-203920 (inhibitor, inhibition, selective; pIC50 7.3; human; PMID 22368763)
7. CCG-4986 (inhibitor, inhibition; pIC50 4.7-5.4; human; PMID 17012620, 20530129, 17660054)
8. CCG-50014 (inhibitor, inhibition, selective; pIC50 7.5; human; PMID 21329361, 22368763)
9. CCG-63802 (inhibitor, inhibition; pIC50 5.1-5.7; human; PMID 20571077)
10. CCG-63808 (inhibitor, inhibition; pIC50 5.0-5.8; human; PMID 20571077)
11. RGS4 inhibitor 11b (inhibitor, inhibition, selective; pIC50 7.8; human; PMID 22368763)
12. YJ34 (inhibitor, inhibition; pIC50 4.6-5.1; rat; PMID 15009535, 16629824)